MNXR195064: reaction in the MetaNetX namespace

Reaction: decanoyl-CoA (MNXM1092836) + Z-Lys-OMe (MNXM1137373) = N6-Decanoyl Z-Lys-OMe (MNXM1137375) + CoA (MNXM727276)
Not balanced or not checked.
Compounds:
- decanoyl-CoA (MNXM1092836; chebi:61430), C31H50N7O17P3S, charge -4, SMILES CCCCCCCCCC(=O)SCCNC(=O)CCNC(=O)[C@H](O)C(C)(C)COP(=O)([O-])OP(=O)([O-])OC[C@H]1O[C@@H](N2C=NC3=C2N=CN=C3N)[C@H](O)[C@@H]1OP(=O)([O-])[O-]
- Z-Lys-OMe (MNXM1137373; sabiorkM:31821)
- N6-Decanoyl Z-Lys-OMe (MNXM1137375; sabiorkM:31823)
- CoA (MNXM727276; chebi:57287), C21H32N7O16P3S, charge -4, SMILES CC(C)(COP(=O)([O-])OP(=O)([O-])OC[C@H]1O[C@@H](N2C=NC3=C2N=CN=C3N)[C@H](O)[C@@H]1OP(=O)([O-])[O-])[C@@H](O)C(=O)NCCC(=O)NCCS
EC numbers: 2.3.1

The same reaction in each source database:
- SABIO-RK 15664: Decanoyl-CoA + Z-Lys-OMe = Coenzyme A + N6-Decanoyl Z-Lys-OMe
